Organism: Escherichia coli K-12 MG1655
Source: RegulonDB 14.5
Regulator type: transcription factor
Targets: 7 genes (0 activated, 7 repressed, 0 both)
Site symmetry: inverted-repeat
Sequences: binding site in capitals, flanks in lower case

Regulated transcription units and genes:
- ycjY (promoter ycjYp6, sigma32): ycjY, putative hydrolase YcjY
    repressor, site caatctattaATCATTTAAATGATaggtctaatc at 113.5 from the transcription start; strong evidence (binding of purified proteins; gene expression analysis; inferred from genetic interaction; high-throughput dna affinity purification (dap) sequencing; high-throughput genomic selex-chip evidence). PMID 23301696, 27231238, 34824476
- ycjG (promoter ycjGp): ycjG, L-Ala-D/L-Glu epimerase
    repressor; strong evidence (binding of purified proteins; gene expression analysis; inferred from genetic interaction). PMID 27231238
- ycjXF-tyrR (promoter ycjXp, sigma32): ycjX, DUF463 domain-containing protein YcjX; ycjF, DUF697 domain-containing inner membrane protein YcjF; tyrR, DNA-binding transcriptional dual regulator TyrR
    repressor; strong evidence (binding of purified proteins; gene expression analysis; inferred from genetic interaction). PMID 27231238
- tyrR (promoter tyrRp, sigma70): tyrR, DNA-binding transcriptional dual regulator TyrR
    repressor; strong evidence (binding of purified proteins; gene expression analysis; inferred from genetic interaction). PMID 27231238
- mpaA: mpaA, murein tripeptide amidase A
    repressor; strong evidence (binding of purified proteins; gene expression analysis; inferred from genetic interaction). PMID 27231238
- mppA: mppA, murein tripeptide ABC transporter periplasmic binding protein
    repressor; strong evidence (binding of purified proteins; gene expression analysis; inferred from genetic interaction). PMID 27231238

Regulon: PgrR regulon
Based on analysis with the Genomic SELEX screening system, PgrR was identified as a repressor of the expression of genes of the initial enzymes for peptidoglycan (PG) peptide degradation as well as genes of the switch control between recycling and degradation of PG peptides, which are induced upon exposure to heat shock or membrane distortion . PgrR negatively controls ycjY-ymjD-ymjC-mpaA operon expression and binds to the palindromic sequence ATCATTT-AAATGAT . Both the pgrR and ycjY promoters are recognized by RpoH (σ32) and RpoE (σ24), both of which are involved in the heat shock response, and by FecI (σ19), which is involved in the response to extracytoplasmic stimuli . Eleven possible targets were predicted to be under PgrR control. These targets were identified by Genomic SELEX analysis and include genes related to membrane formation and function: leuL, leuO, pheP, ycjY, pgrR, yedS, xapR, yfgF, yfgG, rfaL, and rfaS . A ycjZ mutant shows a defect in swarming motility, but no defect in swimming motility . PgrR: peptide glycan recycling Regulator
Encoded by: pgrR
Also called: PgrR; YcjZ
Active forms: PgrR
